Dimethylallyl diphosphate biosynthesis in Marinobacter nauticus (strain ATCC 700491 / DSM 11845 / VT8) (Marinobacter aquaeolei)

Class: Isoprenoid biosynthesis

Sub-pathway: dimethylallyl diphosphate from (2E)-4-hydroxy-3-methylbutenyl diphosphate
Step 1 of 1: 4-hydroxy-3-methylbut-2-enyl diphosphate reductase, gene ispH (Maqu_0865), UniProt A1TYZ2, EC 1.17.7.4
  isopentenyl diphosphate + 2 oxidized [2Fe-2S]-[ferredoxin] + H2O = (2E)-4-hydroxy-3-methylbut-2-enyl diphosphate + 2 reduced [2Fe-2S]-[ferredoxin] + 2 H(+) [RHEA:24488]
  dimethylallyl diphosphate + 2 oxidized [2Fe-2S]-[ferredoxin] + H2O = (2E)-4-hydroxy-3-methylbut-2-enyl diphosphate + 2 reduced [2Fe-2S]-[ferredoxin] + 2 H(+) [RHEA:24825]
  Cofactors: [4Fe-4S] cluster
  Evidence for the pathway: by sequence model
